5-butyl-6-hydroxy-10-chlorobenzo(c)quinolizinium chloride
Homo sapiens, Comparative Toxicogenomics Database, MeSH C439425

5-butyl-6-hydroxy-10-chlorobenzo(c)quinolizinium chloride affects the localization of protein mutant form:
- CFTR (PMID 18230692)

5-butyl-6-hydroxy-10-chlorobenzo(c)quinolizinium chloride results in increased activity of protein:
- CFTR (PMID 14761197)

5-butyl-6-hydroxy-10-chlorobenzo(c)quinolizinium chloride results in increased activity of protein mutant form:
- CFTR (PMID 14761197)

Interactions in context:
- [5-butyl-6-hydroxy-10-chlorobenzo(c)quinolizinium chloride co-treated with 8-((4-chlorophenyl)thio)cyclic-3',5'-AMP] results in increased activity of CFTR protein mutant form (PMID 15163550)
- [5-butyl-6-hydroxy-10-chlorobenzo(c)quinolizinium chloride co-treated with Colforsin] results in increased activity of CFTR protein mutant form (PMID 15163550)
- 5-butyl-6-hydroxy-10-chlorobenzo(c)quinolizinium chloride inhibits the reaction [CFTR protein mutant form inhibits the reaction [[Colforsin co-treated with Genistein] results in increased transport of Iodides]] (PMID 18230692)
- 5-butyl-6-hydroxy-10-chlorobenzo(c)quinolizinium chloride results in increased stability of and affects the localization of CFTR protein mutant form (PMID 14967738)
